MNXR161894: Phospholipid: diacylglycerol acyltransferase (16:0/20:5(5Z,8Z,11Z,14Z,17Z)/20:4(5Z,8Z,11Z,14Z))

Reaction: 1,2-Diacyl-sn-glycerol(16:0/20:5(5Z,8Z,11Z,14Z,17Z)) + Phosphatidylethanolamine(18:0/20:4(5Z,8Z,11Z,14Z)) = Triacylglycerol (16:0/20:5(5Z,8Z,11Z,14Z,17Z)/20:4(5Z,8Z,11Z,14Z)) + 1-octadecanoyl-sn-glycero-3-phosphoethanolamine
Not balanced or not checked.

The same reaction in each source database:
- BiGG PLDAGAT_PALM_EPA_ARA_PE_12_c (Phospholipid: diacylglycerol acyltransferase (16:0/20:5(5Z,8Z,11Z,14Z,17Z)/20:4(5Z,8Z,11Z,14Z))): 1-Acyl-sn-glycero-3-phosphoethanolamine (n-C18:0) + Triacylglycerol (16:0/20:5(5Z,8Z,11Z,14Z,17Z)/20:4(5Z,8Z,11Z,14Z)) = 1,2-Diacyl-sn-glycerol(16:0/20:5(5Z,8Z,11Z,14Z,17Z)) + Phosphatidylethanolamine(18:0/20:4(5Z,8Z,11Z,14Z))
